Pathway figure: Revisiting Hormonal Control of Vascular Injury and Repair
Paper: Revisiting Hormonal Control of Vascular Injury and Repair. Daniel Pérez-Cremades, et al. Circ Res. ;127(12):1488-1490. PMC7720970, F1
Possible Homo sapiens genes, matched automatically to the figure's text: GLI2, GLI1, SMO, PTCH2, PTCH1

Caption: Tamoxifen, used as adjuvant therapy in patients with breast cancer, regulates estrogen receptor (ER) activity. In breast tissue, tamoxifen antagonizes ER, reducing cell proliferation and decreasing the recurrence of cancer. In contrast, tamoxifen phenocopies the protective effects of estrogens on vascular tissues, improving endothelial function, reducing atherosclerosis progression, and preventing neointima formation. However, an association among tamoxifen treatment and venous thromboembolism has also been identified. While tamoxifen fails to accelerate endothelial healing after perivascular electric injury of the carotid artery (top inset), an injury that triggers vascular smooth muscle cell (SMC) apoptosis, it promotes endothelial cell (EC) recovery in the presence of functional SMCs after endovascular injury (bottom inset). Mechanistically, tamoxifen acts through nuclear ERα and promotes expression of Hedgehog pathway genes (Gli1, Gli2, Smo, Ptch1, Ptch2) in part through the tamoxifen-regulated transcription factor activation function 1 (AF1). Two mouse models were used to determine these cellular sub-functions of ERα signaling: 1) ERα-C451A mice that harbor a mutation in ERα that prevents ERα localization to the plasma membrane and showed responsiveness to tamoxifen in endothelial healing after endovascular injury, and 2) ERαAF10 mice, deficient in the tamoxifen-responsive AF1 transcription factor, that showed abrogation of tamoxifen-mediated reendothelialization after endovascular injury. (Created with BioRender.com). EC indicates endothelial cells; SMC indicates vascular smooth muscle cells; ER, indicates estrogen receptor.
